Reaction: NADH (MNXM10) + Trans-Dec-2-enoyl-[acyl-carrier protein] (MNXM733432) = NAD(+) (MNXM8) + Decanoyl-ACP (n-C10:0ACP) (MNXM90236)
Not balanced or not checked.
Compounds:
- NADH (MNXM10; chebi:57945), C21H27N7O14P2, charge -2, SMILES NC(=O)C1=CN([C@@H]2O[C@H](COP(=O)([O-])OP(=O)([O-])OC[C@H]3O[C@@H](N4C=NC5=C4N=CN=C5N)[C@H](O)[C@@H]3O)[C@@H](O)[C@H]2O)C=CC1
- Trans-Dec-2-enoyl-[acyl-carrier protein] (MNXM733432; biggM:tdec2eACP), C21H37N2O8PS*, charge -1, SMILES [*]OP(=O)([O-])OCC(C)(C)C(O)C(=O)NCCC(=O)NCCSC(=O)C=CCCCCCCC
- NAD(+) (MNXM8; chebi:57540), C21H26N7O14P2, charge -1, SMILES NC(=O)C1=CC=C[N+]([C@@H]2O[C@H](COP(=O)([O-])OP(=O)([O-])OC[C@H]3O[C@@H](N4C=NC5=C4N=CN=C5N)[C@H](O)[C@@H]3O)[C@@H](O)[C@H]2O)=C1
- Decanoyl-ACP (n-C10:0ACP) (MNXM90236; biggM:dcaACP)

The same reaction in each source database:
- BiGG: Decanoyl-ACP (n-C10:0ACP) + Nicotinamide adenine dinucleotide = H+ + Nicotinamide adenine dinucleotide - reduced + Trans-Dec-2-enoyl-[acyl-carrier protein]

Names: Enoyl-[acyl-carrier-protein] reductase (NADH) (C10:0 forming)(mitochondrial); Enoyl-[acyl-carrier-protein] reductase (NADH) (n-C10:0)
EC numbers: 2.3.1.-
Source identifiers: BiGG EAR100_m, BiGG EAR100x, BiGG EAR100x_1
MetaNetX MNXR97845
